A lipid-related gene of Macaca mulatta (LIPID MAPS Proteome Database).

This is PLA2G3, phospholipase A2, group III (Macaca mulatta).